Annexin-A1 SUMOylation regulates microglial polarization after cerebral ischemia by modulating IKKA stability via selective autophagy
Annexin-A1 SUMOylation regulates microglial polarization after cerebral ischemia by modulating IKKα stability via selective autophagy. Xing Li, et al. Sci Adv. 2021 Jan;7(4):eabc5539. PMC7817101, F8

SUMOylated ANXA1 functions as a co-adapter to facilitate the interaction between IKKα and NBR1, which promotes the autophagic degradation of IKKα, thus suppressing the activation of NF-κB signaling pathway and the production of proinflammatory mediators in microglia, resulting in the anti-inflammatory phenotype polarization of microglia after brain ischemic injury.

Candidate Homo sapiens genes, from OCR of the figure and alias matching: SUMO2, NBR1, ANXA1
Candidate Mus musculus genes, from OCR of the figure and alias matching: Sumo2, Nbr1, Anxa1
